Poly[(R)-3-hydroxybutanoate]x
KEGG compound C11552

Properties:
  Formula: (C4H6O2)x

Reactions:
  Poly-beta-hydroxybutyrate + H2O <=> Poly[(R)-3-hydroxybutanoate]x + (R)-3-((R)-3-Hydroxybutanoyloxy)butanoate (R05118, EC 3.1.1.75)
  Poly[(R)-3-hydroxybutanoate]n-x + H2O <=> Poly[(R)-3-hydroxybutanoate]n-x + Poly[(R)-3-hydroxybutanoate]x (R05797, EC 3.1.1.75)

Cross-references:
  PubChem: 13719
  ChEBI: 8298
